Organism: Homo sapiens
Source: CORUM
Cell line: U937IF cells
Purification: coimmunoprecipitation
Reference: PMID 9716598

Subunits (3):
- GRB2 (growth factor receptor bound protein 2): Growth factor receptor-bound protein 2
- CBL (Cbl proto-oncogene): E3 ubiquitin-protein ligase CBL
- LCP2 (lymphocyte cytosolic protein 2): Lymphocyte cytosolic protein 2

Complex: CBL-GRB2-LCP2 complex
The authors demonstrate that the kinetics of SLP-76 phosphorylation parallels the kinetics of Cbl phosphorylation, suggesting a link between these two adapter proteins in the Fc gamma RI-signaling cascade.
Synonyms: Cbl-SLP-76-Grb2 complex, Fc receptor gamma-R1 stimulated
Functions: immune response; cell surface receptor protein tyrosine kinase signaling pathway
